Pathway figure: Exosomal cargos-mediated metabolic reprogramming in tumor microenvironment
Paper: Exosomal cargos-mediated metabolic reprogramming in tumor microenvironment. Shiming Tan, et al. J Exp Clin Cancer Res. 2023;42:59. PMC9999652, F5
Possible Homo sapiens genes, matched automatically to the figure's text: DNMT1, MTOR, ADO, RAB27A, TAM

Caption: The mechanism of tumor-serected exosomal cargos regulate metabolic reprogramming of immune cells. Tumor cells-secreted exosomal miR-451 can target AMPK to activate the mTOR pathway and promote Th17 polarized differentiation of T cells through glucose deprivation. Cervical squamous carcinoma-derived exosomal miR-142-5p can target ARID2 to inhibit DNMT1 recruitment to the INF-γ promoter, leading to up-regulation of IDO, thereby suppressing and exhausting CD8 + T cells. Prostate cancer-derived exosomal Rab27a can promote CD73 expression in DCs, which hydrolyzes AMP to adenosine and inhibits the production of TNFα and IL-1L in an ATP-dependent manner, resulting in functional inhibition of DCs. Hypoxia-induced exosomal let-7a can inhibit the insulin-AKT-mTOR pathway and induce M2-polarized TAMs by enhancing OXPHOS. Lung cancer cell-secreted exosomal PKM2 can activate the AMPK pathway to induce M2-polarized TAMs, in which exosome-mediated glycolytic remodeling may play a role. HNSCC cells-derived exosomal metabolite adenosine can induce A2BR-mediated M2-polarized TAMs
